A KEGG ortholog group

Diseases:
  Congenital dyserythropoietic anemia (H00917)

Functional classification:
  KEGG Orthology (KO) > Brite Hierarchies > Protein families: genetic information processing > Transcription factors
  Transcription factors > Eukaryotic type > Zinc finger > Cys2His2 SP/KLF family and related proteins

The ortholog described above: krueppel-like factor 1
KEGG ortholog K09204
Symbol: KLF1

Genes in model organisms:
  Homo sapiens (human): KLF1
  Mus musculus (house mouse): Klf1
  Caenorhabditis elegans (nematode): klf-3
  Rattus norvegicus (rat): Klf1
  Danio rerio (zebrafish): klf1

References:
  Suske G et al. Mammalian SP/KLF transcription factors: bring in the family. Genomics 85:551-6 (2005) PMID:15820306
